MNXR195183: laccase

Reaction: 3,3',5,5'-tetramethylbenzidine + O2 = Acceptor + 2 H2O
Not balanced or not checked.
EC numbers: 1.10.3.2 (laccase)

The same reaction in each source database:
- SABIO-RK 15799: O2 + 3,3',5,5'-Tetramethylbenzidine = 2 H2O + Oxidized donor
